SynGO synapse annotation of Kif3a
Organism: Mus musculus
Type: Gene Ontology causal activity model
Rationale: "KIF3, a member of the kinesin-2 family, forms a heterotrimeric complex that consists of KIF3A, KIF3B, and kinesin-associated protein 3 (KAP3) (Kondo et al., 1994, Teng et al., 2005, Yamazaki et al., 1996)." Authors show that KIF3A is involved in the transport of N-cadherin (Cadherin-2, gene CDH2), a synaptic adhesion molecule, to dendritic spines. Highlights section; - The cargo-bound KIF3A was phosphorylated by specific kinases, PKA and CaMKIIa. - Phosphorylation of the KIF3A upregulates the loading and transport of N-cadherin. - N-cadherin was accumulating in the spine during homeostatic plasticity. - Phospho-KIF3A enhances the N-cadherin accumulation during homeostatic plasticity.. Experimental description: M&M: "Hippocampal and cortical cells were obtained from mouse brains on embryonic day 17."

Annotated activities:
1. activity of Kif3a [PMID 26335646]
   part of: anterograde dendritic transport (occurs in hippocampal formation) [PMID 26335646]

Gene products: Kif3a